CYP Metabolism in an unnamed organism
Subsystem of Jerby2010_Liver_Metabolism (BioModels MODEL1009150002), a genome-scale metabolic model of an unnamed organism. It holds 13 reactions and 23 genes.

1. cytochrome P450 2E1
   4-Nitrophenol + H+ + Nicotinamide adenine dinucleotide phosphate - reduced + O2 => 2,4 dihydroxy nitrophenol + H2O + Nicotinamide adenine dinucleotide phosphate  (cytoplasm)
   Genes: 1571.1

2. 4-Nitrophenol Sulfotransferase
   4-Nitrophenol + 3'-Phosphoadenylyl sulfate => 4-Nitrophenyl sulfate + H+ + Adenosine 3',5'-bisphosphate  (cytoplasm)
   Genes: (6799.1) or (6817.3) or (6799.2) or (6818.2) or (6817.2) or (6818.1) or (6817.1) or (6817.4) or (6818.3) or (6817.5)

3. cytochrome P450 2C9
   H+ + Nicotinamide adenine dinucleotide phosphate - reduced + O2 + Tolbutamide c => 4 hydroxy tolbutamide + H2O + Nicotinamide adenine dinucleotide phosphate  (cytoplasm)
   Genes: 1559.1

4. cytochrome P450 2A6
   Coumarin; 2H-1-Benzopyran-2-one + H+ + Nicotinamide adenine dinucleotide phosphate - reduced + O2 => H2O + hydroxy coumarin + Nicotinamide adenine dinucleotide phosphate  (cytoplasm)
   Genes: (1553.1) or (1548.1)

5. cytochrome P450 2D6
   Debrisoquine c + H+ + Nicotinamide adenine dinucleotide phosphate - reduced + O2 => 4 hydroxy debrisoquine + H2O + Nicotinamide adenine dinucleotide phosphate  (cytoplasm)
   Genes: 1565.1

6. cytochrome P450 2C8
   H+ + Nicotinamide adenine dinucleotide phosphate - reduced + O2 + paclitaxel => H2O + hydroxylated taxol + Nicotinamide adenine dinucleotide phosphate  (cytoplasm)
   Genes: (1558.1) or (1558.2)

7. cytochrome P450 2C18
   Antipyrene c + H+ + Nicotinamide adenine dinucleotide phosphate - reduced + 0.5 O2 => demethylated antipyrine + Methanol + Nicotinamide adenine dinucleotide phosphate  (cytoplasm)
   Genes: 1562.1

8. cytochrome p450 4F12/4F2
   Ebastine c + H+ + Nicotinamide adenine dinucleotide phosphate - reduced + O2 => hydroxylated ebastine + H2O + Nicotinamide adenine dinucleotide phosphate  (endoplasmic_reticulum)
   Genes: 66002.1

9. Fatty acid omega-hydroxylase, EC 1.14.13.
   H+ + Hexadecanoate (n-C16:0) + Nicotinamide adenine dinucleotide phosphate - reduced + O2 => H2O + Nicotinamide adenine dinucleotide phosphate + omega hydroxy hexadecanoate (n-C16:0)  (cytoplasm)
   Genes: 1579.1

10. cytochrome P450 2C19
   H+ + Nicotinamide adenine dinucleotide phosphate - reduced + O2 + Omeprazole c => 5 hydroxy omeprazole + H2O + Nicotinamide adenine dinucleotide phosphate  (cytoplasm)
   Genes: 1557.1

11. cytochrome P450 3A5
   aflatoxin B1 + H+ + Nicotinamide adenine dinucleotide phosphate - reduced + O2 => 8,9 epxoy aflatoxin B1 + H2O + Nicotinamide adenine dinucleotide phosphate  (cytoplasm)
   Genes: 1577.1

12. cytochrome P450 2F1
   H+ + Nicotinamide adenine dinucleotide phosphate - reduced + Naphthalene + O2 => H2O + Nicotinamide adenine dinucleotide phosphate + naphthalene epoxide  (cytoplasm)
   Genes: 1572.1

13. Fatty acid omega-hydroxylase
   H+ + Nicotinamide adenine dinucleotide phosphate - reduced + O2 + tetradecanoate (n-C14:0) => H2O + Nicotinamide adenine dinucleotide phosphate + omega hydroxy tetradecanoate (n-C14:0)  (cytoplasm)
   Genes: 1579.1